Glyoxylate cycle in Mycobacterium bovis (strain BCG / Tokyo 172 / ATCC 35737 / TMC 1019)

Class: Carbohydrate metabolism

Sub-pathway: (S)-malate from isocitrate
Step 2 of 2: Malate synthase G, gene glcB (JTY_1856), UniProt C1APB4, EC 2.3.3.9
  glyoxylate + acetyl-CoA + H2O = (S)-malate + CoA + H(+) [RHEA:18181]
  Cofactors: Mg(2+)
  Location: Cytoplasm
  Evidence for the pathway: by sequence model
